Enpp1: innate immunity interactions
Curated in InnateDB. Organism: Mus musculus.

- Sox2 interacts with Enpp1 (physical association; Enpp1 dna). chromatin immunoprecipitation assay, squamous epithelial cell, squamous cell carcinoma cell, PMID 24909994